Reaction: (9Z)-octadecenoate + MGMG(0:0/16:0) + H(+) = 1-(9Z-octadecenoyl)-2-hexadecanoyl-3-beta-D-galactosyl-sn-glycerol + H2O
Mass and charge balanced.
Compounds:
- (9Z)-octadecenoate (MNXM1364393; chebi:30823), C18H33O2, charge -1, SMILES CCCCCCCC/C=C\CCCCCCCC(=O)[O-]
- MGMG(0:0/16:0) (MNXM149196; chebi:232730), C25H48O9, charge 0, SMILES CCCCCCCCCCCCCCCC(=O)O[C@H](CO)CO[C@@H]1O[C@H](CO)[C@H](O)[C@H](O)[C@H]1O
- H(+) (MNXM1; mnx:PROTON), H, charge 1, SMILES [H+]
- 1-(9Z-octadecenoyl)-2-hexadecanoyl-3-beta-D-galactosyl-sn-glycerol (MNXM9557; chebi:90507), C43H80O10, charge 0, SMILES CCCCCCCC/C=C\CCCCCCCC(=O)OC[C@H](CO[C@@H]1O[C@H](CO)[C@H](O)[C@H](O)[C@H]1O)OC(=O)CCCCCCCCCCCCCCC
- H2O (WATER; mnx:WATER), H2O, charge 0, SMILES [H]O[H]

The same reaction in each source database:
- MetaCyc: 1-18:1-2-16:0-monogalactosyldiacylglycerol + H2O => sn-1-lyso-2-16:0-monogalactosyldiacylglycerol + oleate + H+
- ModelSEED: H2O + 1-(9Z-octadecenoyl)-2-hexadecanoyl-3-O-beta-D-galactosyl-sn-glycerol = H+ + Oleate + 2-hexadecanoyl-3-O-beta-D-galactosyl-sn-glycerol

Names: galactolipase
EC numbers: 3.1.1.26 (galactolipase)
Source identifiers: MetaCyc RXN-14912, ModelSEED rxn47554
MetaNetX MNXR119016
